Pathway: phosphatidylcholine biosynthesis
Organism: Blastomyces gilchristii (strain SLH14081) (Blastomyces dermatitidis)

Class: Phospholipid metabolism

Member: Phosphatidylethanolamine N-methyltransferase, gene CHO2, UniProt C5JCV0, EC 2.1.1.17
  a 1,2-diacyl-sn-glycero-3-phosphoethanolamine + S-adenosyl-L-methionine = a 1,2-diacyl-sn-glycero-3-phospho-N-methylethanolamine + S-adenosyl-L-homocysteine + H(+) [RHEA:11164]
  Location: Endoplasmic reticulum membrane; Multi-pass membrane protein
  Function: Catalyzes the first step of the methylation pathway of phosphatidylcholine biosynthesis, the SAM-dependent methylation of phosphatidylethanolamine (PE) to phosphatidylmonomethylethanolamine (PMME).
  Evidence for the pathway: by sequence model
